Caption: Dynamic equilibrium of the O-GlcNAcylation process. UDP-GlcNAc with the sugar moiety attached via α-O-glycosidic bond to the UDP is produced in the hexosamine biosynthetic pathway and subsequently attached to serine/threonine of protein substrates by O-GlcNAc transferase (OGT) via O-β-glycosidic bond. It is removed by O-GlcNAcase (OGA), and the GlcNAc formed after the OGA reaction re-enters the hexosamine pathway.
Paper: Overview of the Assays to Probe O-Linked β-N-Acetylglucosamine Transferase Binding and Activity. Cyril Balsollier, et al. Molecules. 2021 Feb;26(4):1037. PMC7920051, F1
Pathway figure: Dynamic equilibrium of the O-GlcNAcylation process
